MNXR145348: L-amino acid ligase (Ser-Val)

Reaction: L-valine + ATP + L-serine = ADP + Ser-Val + phosphate
Not balanced or not checked.
Compounds:
- L-valine (MNXM199; chebi:57762), C5H11NO2, charge 0, SMILES CC(C)[C@H]([NH3+])C(=O)[O-]
- ATP (MNXM3; chebi:30616), C10H12N5O13P3, charge -4, SMILES NC1=NC=NC2=C1N=CN2[C@@H]1O[C@H](COP(=O)([O-])OP(=O)([O-])OP(=O)([O-])[O-])[C@@H](O)[C@H]1O
- L-serine (MNXM737787; chebi:33384), C3H7NO3, charge 0, SMILES [NH3+][C@@H](CO)C(=O)[O-]
- ADP (MNXM40333; chebi:456216), C10H12N5O10P2, charge -3, SMILES NC1=NC=NC2=C1N=CN2[C@@H]1O[C@H](COP(=O)([O-])OP(=O)([O-])[O-])[C@@H](O)[C@H]1O
- Ser-Val (MNXM732585; seedM:cpd15633)
- phosphate (MNXM9; chebi:43474), HO4P, charge -2, SMILES [H]OP(=O)([O-])[O-]

The same reaction in each source database:
- ModelSEED rxn09900 (L-amino acid ligase (Ser-Val); LAAL12): ATP + L-Serine + L-Valine = ADP + Phosphate + H+ + Ser-Val
